PAQR5
Organism: Homo sapiens
Protein name: Membrane progestin receptor gamma

Ligands in cell-cell communication lists:
- HSD3B1 (3 beta-hydroxysteroid dehydrogenase/Delta 5-->4-isomerase type 1): listed by Pavlicev 2017